MNXR114543: reaction in the MetaNetX namespace

Reaction: 1-epi-Valienol 7-phosphate = 1,7-Diphospho-1-epi-valienol
Not balanced or not checked.
Compounds:
- 1-epi-Valienol 7-phosphate (MNXM163086; keggC:C21205), C7H13O8P, charge 0, SMILES O=P(O)(O)OCC1=C[C@@H](O)[C@H](O)[C@@H](O)[C@@H]1O
- 1,7-Diphospho-1-epi-valienol (MNXM164024; keggC:C21206), C7H14O11P2, charge 0, SMILES O=P(O)(O)OCC1=C[C@@H](OP(=O)(O)O)[C@H](O)[C@@H](O)[C@@H]1O

The same reaction in each source database:
- KEGG R11245: 1-epi-Valienol 7-phosphate <=> 1,7-Diphospho-1-epi-valienol
